Ortholog: annexin A1
KEGG ortholog K17091
Symbol: ANXA1

## Functional classification
- KEGG Orthology (KO) > Brite Hierarchies > Protein families: genetic information processing > Membrane trafficking
- KEGG Orthology (KO) > Brite Hierarchies > Protein families: signaling and cellular processes > Exosome
- Membrane trafficking > Autophagy > Chaperone mediated autophagy (CMA) > Selective cargos
- Exosome > Exosomal proteins > Proteins found in most exosomes

## Genes in model organisms
- Homo sapiens (human): ANXA1
- Mus musculus (house mouse): Anxa1
- Rattus norvegicus (rat): Anxa1
- Danio rerio (zebrafish): anxa1a, anxa1c, anxa1d

## Cross-references
- GO: 0005544 0019834
- TC: 1.A.31.1.3

## References
- Lim LH and Pervaiz S. Annexin 1: the new face of an old molecule. FASEB J 21:968-75 (2007) doi:10.1096/fj.06-7464rev
